Pathway: L-tryptophan biosynthesis
Organism: Janthinobacterium sp. (strain Marseille) (Minibacterium massiliensis)

Class: Amino-acid biosynthesis

Sub-pathway: L-tryptophan from chorismate
Step 2 of 5: Anthranilate phosphoribosyltransferase, gene trpD (mma_0233), UniProt A6SUH6, EC 2.4.2.18
  N-(5-phospho-beta-D-ribosyl)anthranilate + diphosphate = 5-phospho-alpha-D-ribose 1-diphosphate + anthranilate [RHEA:11768]
  Cofactors: Mg(2+)
  Function: Catalyzes the transfer of the phosphoribosyl group of 5-phosphorylribose-1-pyrophosphate (PRPP) to anthranilate to yield N-(5'-phosphoribosyl)-anthranilate (PRA).
  Evidence for the pathway: by sequence model
Step 4 of 5: Indole-3-glycerol phosphate synthase, gene trpC (mma_0232), UniProt A6SUH5, EC 4.1.1.48
  1-(2-carboxyphenylamino)-1-deoxy-D-ribulose 5-phosphate + H(+) = (1S,2R)-1-C-(indol-3-yl)glycerol 3-phosphate + CO2 + H2O [RHEA:23476]
  Evidence for the pathway: by sequence model
Step 5 of 5: Tryptophan synthase alpha chain, gene trpA (mma_2163), UniProt A6T006, EC 4.2.1.20
  (1S,2R)-1-C-(indol-3-yl)glycerol 3-phosphate + L-serine = D-glyceraldehyde 3-phosphate + L-tryptophan + H2O [RHEA:10532]
  Evidence for the pathway: by sequence model
